PEBP1 (Homo sapiens): relations recorded in PhosphoSitePlus

PEBP1 has its phosphorylation controlled by CDK5 [PMID 18669648, 19413330, 20068231, 21712546, 21983960, 23186163 and 8 more]; PRKCA [PMID 12551925, 14654844, 16916643, 17170028, 19096942, 20068231 and 12 more]; PRKCD [PMID 14654844, 16916643, 17170028, 19096942, 20068231, 20166139 and 11 more]; TBK1 [PMID 27753621].